Possible Homo sapiens genes, matched automatically to the figure's text: APOE, APOA2, ALB, APOA1, CLU

Caption: Role of lovastatin in inhibition of cholesterol synthesis The cellular and molecular mechanism of statins by considering the biosynthetic pathway of cholesterol. The main step leading to the reduction in cholesterol synthesis is the decrease in the precursor mevalonate by the inhibition of the HMG-CoA reductase. By inhibiting the HMG-CoA to mevalonate, the biosynthesis of two major downstream products of mevalonate, cholesterol production and synthesis of isoprenoids are influenced.
Paper: Microbial Production and Biomedical Applications of Lovastatin. A. Seenivasan, et al. Indian J Pharm Sci. 2008 Nov-Dec;70(6):701-709. PMC3040861, Fig. 1
Pathway figure: Role of lovastatin in inhibition of cholesterol synthesis The cellular and molecular mechanism of statins by considering the biosynthetic pathway of cholesterol
